EC 2.7.1.212: alpha-D-ribose-1-phosphate 5-kinase (ADP) (BRENDA)
Synonyms: ADP-dependent ribose-1-phosphate kinase, TK2029
MetaCyc pathways: nucleoside and nucleotide degradation (archaea)

Aono, R.; Sato, T.; Imanaka, T.; Atomi, H. A pentose bisphosphate pathway for nucleoside degradation in Archaea (2015), Nat. Chem. Biol., 11, 355-360.
Organisms: Thermococcus kodakarensis
Protein: TK2029 (Q5JDG9)
Natural substrates and products: ADP + alpha-D-ribose-1-phosphate -> AMP + alpha-D-ribose 1,5-bisphosphate; alpha-D-ribose 1-phosphate + ADP => alpha-D-ribose 1,5-bisphosphate + AMP
Substrates and products: 2-deoxy-alpha-D-ribose 1-phosphate + ADP => 2-deoxy-alpha-D-ribose 1,5-bisphosphate + AMP; ADP + 2-deoxy-alpha-D-ribose-1-phosphate -> AMP + 2-deoxy-alpha-D-ribose 1,5-bisphosphate; alpha-D-ribose 1-phosphate + ADP => alpha-D-ribose 1,5-bisphosphate + AMP (irreversible under physiological conditions; product: irreversible under physiological conditions); alpha-D-ribose 1-phosphate + GDP => alpha-D-ribose 1,5-bisphosphate + GMP (irreversible under physiological conditions); GDP + alpha-D-ribose-1-phosphate -> GMP + alpha-D-ribose 1,5-bisphosphate (56% of the activity with ADP); no substrates: CDP, diphosphate; UDP + alpha-D-ribose-1-phosphate -> UMP + alpha-D-ribose 1,5-bisphosphate (9% of the activity with ADP)
Metals and ions: Ca2+ (divalent cation required, Mg2+ and Ca2+ are the most preferred. 107% of the activtiy with Mg2+); Co2+ (59% of the activtiy with Mg2+); Mg2+ (divalent cation required, Mg2+ and Ca2+ are the most preferred); activities with Mn2+, Ni2+, Zn2+ and Cu2+ are all less than 20% of that with Mg2+
KM: 0.53 mM for alpha-D-ribose 1-phosphate (presence of Mg2+, pH and temperature not specified in the publication); 0.53 mM for alpha-D-ribose-1-phosphate (presence of Mg2+, pH not specified in the publication, temperature not specified in the publication); 4.19-8.37 mM for ADP (depending on the presence of Ca2+, pH and temperature not specified in the publication); 4.2 mM for ADP (presence of Ca2+, pH not specified in the publication, temperature not specified in the publication); 7.3 mM for ADP (presence of Mg2+, pH and temperature not specified in the publication); 7.3 mM for ADP (presence of Mg2+, pH not specified in the publication, temperature not specified in the publication); 12 mM for 2-deoxy-alpha-D-ribose 1-phosphate (presence of Mg2+, pH and temperature not specified in the publication); 12 mM for 2-deoxy-alpha-D-ribose-1-phosphate (presence of Mg2+, pH not specified in the publication, temperature not specified in the publication); 19 mM for GDP (presence of Mg2+, pH and temperature not specified in the publication); 19 mM for GDP (presence of Mg2+, pH not specified in the publication, temperature not specified in the publication)
kcat: 73 s-1 for 2-deoxy-alpha-D-ribose 1-phosphate (presence of Mg2+, pH and temperature not specified in the publication); 73 s-1 for 2-deoxy-alpha-D-ribose-1-phosphate (presence of Mg2+, pH not specified in the publication, temperature not specified in the publication); 189 s-1 for GDP (presence of Mg2+, pH and temperature not specified in the publication); 189 s-1 for GDP (presence of Mg2+, pH not specified in the publication, temperature not specified in the publication); 485 s-1 for alpha-D-ribose 1-phosphate (presence of Mg2+, pH and temperature not specified in the publication); 485 s-1 for alpha-D-ribose-1-phosphate (presence of Mg2+, pH not specified in the publication, temperature not specified in the publication); 612 s-1 for ADP (presence of Mg2+, pH and temperature not specified in the publication); 612 s-1 for ADP (presence of Mg2+, pH not specified in the publication, temperature not specified in the publication); 856-1160 s-1 for ADP (depending on the presence of Ca2+, pH and temperature not specified in the publication); 856 s-1 for ADP (presence of Ca2+, pH not specified in the publication, temperature not specified in the publication)
kcat/KM: 6.3 mM-1 s-1 for 2-deoxy-alpha-D-ribose-1-phosphate (presence of Mg2+, pH not specified in the publication, temperature not specified in the publication); 10.2 mM-1 s-1 for GDP (presence of Mg2+, pH not specified in the publication, temperature not specified in the publication); 83.6 mM-1 s-1 for ADP (presence of Mg2+, pH not specified in the publication, temperature not specified in the publication); 204 mM-1 s-1 for ADP (presence of Ca2+, pH not specified in the publication, temperature not specified in the publication); 915 mM-1 s-1 for alpha-D-ribose-1-phosphate (presence of Mg2+, pH not specified in the publication, temperature not specified in the publication)
pH range: 5-8
Temperature optimum: 85 °C
Names used: ADP-dependent ribose-1-phosphate kinase; TK2029; TK2029 (locus name)